Complex: drEAM transcriptional repressor complex, Rbf2 variant
Organism: Drosophila melanogaster
Complex Portal accession: CPX-2376

Mediates gene repression during the G0 phase and coordinates periodic gene expression with peaks during the G1/S and G2/M phases. Also represses ectopic expression of the carbon dioxide receptor in olfactory neurons.

Gene Ontology: nucleus (GO:0005634); sequence-specific DNA binding (GO:0043565); negative regulation of DNA-templated transcription (GO:0045892); DRM complex (GO:0070176); regulation of DNA-templated transcription (GO:0006355)

Components:
mip120 (Protein lin-54 homolog, UniProt A1Z9E2)
E2f2 (Transcription factor E2F2, UniProt O77051)
Myb (Myb protein, UniProt P04197)
Dp (Transcription factor Dp, UniProt Q24318)
Caf1-55 (Chromatin assembly factor 1 p55 subunit, UniProt Q24572)
mip40 (UniProt Q7K159)
Rbf2 (UniProt Q9VF04)
lin-52 (UniProt Q9W482)
mip130 (UniProt Q9W542)

Comment: PSI-XML 2.5 interaction id 1913
Evidence: biological system reconstruction evidence based on inference from background scientific knowledge used in manual assertion (ECO:0005547)
References: PMID 28522430, PMID 32295830, PMID 15545624, PMID 23842645